Text mining of the figure suggests these Homo sapiens genes: SPI1, SPHK1, ASAH1, GBA1, ACY1

Caption: Left: De novo biosynthesis. The biosynthesis of sphginolipids (SLs) begins with the condensation of serine and palmitoyl-CoA. Three further synthetic steps are needed to produce ceramide (Cer) that links the sphingoid backbone (long chain base) with a FA chain and is the center of the SL metabolic pathway. Right: Salvage pathways and complex SL biosynthesis. The post-Cer metabolic steps are reversible. Ceramide serves both as substrate and as product for the biosynthesis and degration, respectively, of complex SLs, such as sphingomyelin or glycosphingolipids. Deacylation of Cer yields sphingosine that can be phosphorylated to sphingosine-1-phosphate. The irreversible degradation of the sphingoid backbone is catalyzed by a lyase that acts on sphingosine-1-phosphate. (b) Major glycerophospholipid metabolic pathways. Top: Biosynthesis of phosphatidic acid, which is an intermediate in the biosynthesis of phospholipids, by a series of reduction and acylation reactions. Bottom Left: the Kennedy pathway. Phosphatidic acid is dephosphorylated to yield diacylglycerol, which in turn is converted into phosphatidylcholine (PC) or phosphatidylethanolamine (PE) by the addition of a phosphocholine or a phosphoethanolamine head group, respectively. Phosphatidylserine (PS) can be formed by exchanging the head group from either PC or PE for serine. Mitochondrial PE is synthesized on location by decarboxylation of PS. Bottom Right: Cytidine diphosphate diacylglycerol (CDP-DAG) pathway. PS and phosphatidylinositol (PI) are synthesized from the precursor CDP-DAG by the enzymes CDP-DAG serine phosphatidyltransferase and CDP-DAG inositol phosphatidyltransferase (PI synthase), respectively. CDP-DAG is also used for the synthesis of phosphatidylglycerol and cardiolipin, which are phospholipids that are confined to mitochondrial membranes. Corresponding metabolic enzyme genes with experimentally confirmed functions in C. elegans are indicated in red.
Paper: RNAi-based biosynthetic pathway screens to identify in vivo functions of non-nucleic-acid-based metabolites such as lipids. Hongjie Zhang, et al. Nat Protoc. ;10(5):681-700. PMC5597045, Figure 2
Pathway figure: RNAi-based biosynthetic pathway screens to identify in vivo functions of non-nucleic-acid-based metabolites such as lipids
